A compound

## Properties
  Formula: C25H28O11
  Exact mass: 504.1632
  Mol weight: 504.48

## Classification
  Phytochemical compounds > Terpenoids > Triterpenoids (C30) > Dammarenes

This compound is Sergeolide.
KEGG compound C08782

## Cross-references
  CAS: 82290-17-3
  PubChem: 10975
  KNApSAcK: C00003730
  NIKKAJI: J2.767.141A
